Organism: Arabidopsis thaliana

Ligands in cell-cell communication lists:
1. CYP5: listed by PlantPhoneDB; from STRING; from IntAct; from BIOGRID; from interactome2.0

Receptor: GN
Protein name: ARF guanine-nucleotide exchange factor GNOM